Possible Homo sapiens genes, matched automatically to the figure's text: TRIO, PTEN, RHO, LATS1, LATS2, APC, SCRIB, MST1, AMOT, DICER1, VGLL4
Possible Mus musculus genes, matched automatically to the figure's text: Trio, Pten, Rho, Lats1, Lats2, Apc, Scrib, Mst1, Amot, Dicer1, Vgll4

Caption: Regulation of yes-associated protein (YAP) and transcriptional co-activator with PDZ-binding motif (TAZ) activity goes well beyond the core kinases in the Hippo pathway. a | The liver kinase B1 (LKB1)–microtubule affinity-regulating kinase (MARK) pathway inhibits YAP and TAZ through scribble homologue (SCRIB)-mediated activation of mammalian STE20-like protein kinase 1 (MST1), MST2, large tumour suppressor 1 (LATS1) and LATS2. LKB1 tumour suppressor directly phosphorylates and activates substrates of the MARK family kinases to induce membrane localization of the basolateral polarity complex containing SCRIB. This relocalization of SCRIB activates the MST–LATS canonical Hippo kinase cascade to induce phosphorylation-dependent inhibition of YAP and TAZ. LKB1 also regulates the AMP-activated protein kinase (AMPK)–mammalian target of rapamycin (mTOR) pathway to confer its tumour suppressor function. In addition, YAP and TAZ inhibition mediated by the LKB1–MARK pathway can suppress mTOR complex 1 (mTORC1) function by restricting the transcription of micro-RNA 29 (miR-29), which inhibits the translation of phosphatase and tensin homologue (PTEN), an upstream negative regulator of mTOR. b | Gαq- and Gα11-coupled receptor signals activate YAP and TAZ through RHO and/or RAC-regulated signalling circuitry. Cancer-associated Gαq and Gα11 mutants activate RHO to inhibit LATS through actin cytoskeleton reorganization, resulting in dephosphorylation and activation of YAP. Gαq also stimulates triple functional domain protein (TRIO)–RHO and TRIO–RAC signalling to promote actin polymerization, which causes the dissociation of angiomotin (AMOT)–YAP complexes through AMOT binding to filamentous actin (F-actin), thereby contributing to YAP nuclear translocation. Phosphorylation of AMOT by LATS prevents AMOT binding to F-actin, which potentiates its inhibitory effects on YAP and TAZ activity. c | YAP and TAZ are transcriptionally inactivated by the tumour suppressor adenomatous polyposis coli (APC). WNT stimulation or loss of APC causes YAP and TAZ nuclear localization and activation of YAP–TEA domain family member (TEAD)-dependent and TAZ–TEAD-dependent transcription. d | Inhibitors that suppress YAP and TAZ function. Verteporfin abrogates the interaction between YAP and TEAD, thus inhibiting YAP-induced transcription. Vestigial-like family member 4 (VGLL4) directly competes with YAP in binding to TEAD, and a peptide mimicking this function of VGLL4 is capable of functioning as a YAP antagonist. The mevalonate cholesterol biosynthesis pathway provides a source of geranylgeranyl pyrophosphate, which is required for membrane localization and activation of RHO GTPases. Inhibition of 3-hydroxy-3-methylglutaryl coenzyme A reductase (HMG-CoA reductase) by statins reduces the geranylgeranylation and membrane localization of RHO GTPases, restricting YAP and TAZ nuclear accumulation and thus activity. DDX17, DEAD box helicase 17; GPCR, G protein-coupled receptor.
Paper: The emerging roles of YAP and TAZ in cancer. Toshiro Moroishi, et al. Nat Rev Cancer. ;15(2):73-79. PMC4562315, F2
Pathway figure: Emerging roles of YAP and TAZ in cancer
